Regulon: T-box(Phe) regulon
Species: Bacillus clausii KSM-K16
Database: RegPrecise 3
Biological process: Amino acid metabolism
Effector: Phe-tRNA
Regulator family: RF00230
Regulog: T-box(Phe) - Bacillales
Regulator type: RNA regulatory element
Size: 2 genes in 1 operons
Method: comparative genomics reconstruction; positions are relative to the first gene's start codon

Regulated operons:
- pheS-pheT. Element: ATAAAAAGCGTTGAT... at -278 (score 99.2). Genes: pheS (ABC2680): Phenylalanyl-tRNA synthetase alpha chain (EC 6.1.1.20); pheT (ABC2679): Phenylalanyl-tRNA synthetase beta chain (EC 6.1.1.20).
